benzo(c)phenanthrene
Cricetulus griseus, Comparative Toxicogenomics Database, MeSH C002615

Benzo(c)phenanthrene analog affects the mutagenesis of gene:
- HPRT1 (PMID 11765016)
